Compound: N-Acetyl-beta-D-glucosamine
KEGG compound C03878

## Properties
Formula: C8H15NO6
Exact mass: 221.0899
Mol weight: 221.21

## Cross-references
PubChem: 6611
ChEBI: 28009
PDB-CCD: NAG[PDBj]
J-GLOBAL: J419.924C
